Biotin Metabolism (SMP0380953)

Organism: Escherichia coli O113:H21
Category: Metabolite Pathway / Metabolic

Genes in the diagram
birA, bioC, fabB, fabG, fabZ, fabI, fabF, bioH, bioF, bioA, bioD, bioB

Compounds and other labels in the diagram
3-Hydroxypimeloyl-[acp] methyl ester ; 3-Ketoglutaryl-[acp] methyl ester ; 3-Ketopimeloyl-[acp] methyl ester; 5'-Deoxyadenosine; 7,8-Diaminononanoate; 8-amino-7-oxononanoic acid; a 3R-hydroxyglutaryl-[acp] methyl ester; Adenosine diphosphate; Adenosine monophosphate; Adenosine triphosphate; a holo-[acyl-carrier protein]; a malonyl-[acp]; a malonyl-[acp] methyl ester; an enoylpimeloyl-[acp] methyl ester; a pimeloyl-[acp]; a pimeloyl-[acp] methyl ester; Apo-[carboxylase]; a sulfurated [sulfur carrier]; Biotin; Biotin-Carboxyl Carrying Protein; Biotinyl-5'-AMP; Carbon dioxide; Dethiobiotin; diphosphate; Enoylglutaryl-[acp] methyl ester ; Fatty acid; Glutaryl-[acp] methyl ester ; Hydrogen Ion; L-Alanine; L-Methionine; Methanol; NADP; NADPH; Phosphate; S-Adenosyl-4-methylthio-2-oxobutanoate; S-Adenosylhomocysteine; S-Adenosylmethionine; Water

Description
Biotin (vitamin H or vitamin B7) is the essential cofactor of biotin-dependent carboxylases, such as pyruvate carboxylase and acetyl-CoA carboxylase. In E. coli and many organisms, pimelate thioester is derived from malonyl-ACP. The pathway starts with a malonyl-[acp] interacting with S-adenosylmethionine through a biotin synthesis protein BioC resulting in an S-adenosylhomocysteine and a malonyl-[acp] methyl ester. The latter compound is then involved in the synthesis of a 3-ketoglutaryl-[acp] methyl ester through a 3-oxoacyl-[acyl-carrier-protein] synthase. The compound 3-ketoglutaryl-[acp] methyl ester is reduced by a NADPH-mediated 3-oxoacyl-[acyl-carrier-protein] reductase resulting in a 3R-hydroxyglutaryl-[acp] methyl ester. It is then dehydrated through a (3R)-hydroxymyristoyl-[acp] dehydratase producing an enoylglutaryl-[acp] methyl ester. enoylglutaryl-[acp] methyl ester is then reduced through an NADPH mediated enoyl-acp-reductase [NADH] resulting in a glutaryl-[acp] methyl ester. Continuing, glutaryl-[acp] methyl ester interacts with a malonyl-[acp] through a 3-oxoacyl-[acp] synthase 2 resulting in a 3-ketopimeloyl [acp] methyl ester then is further reduced through an NADPH 3-oxoacyl [acp] reductase producing a 3-hydroxypimeloyl-[acp] methyl ester and then dehydrated by (3R)-hydroxymyristoyl-[acp] dehydratase to produce an enoylpimeloyl-[acp] methyl ester. The product is then reduced by an NADPH-dependent enoyl-[acp]reductase resulting in a pimeloyl-[acp] methyl ester. Reacting with water through a carboxylesterase, pimeloyl-[acp] methyl ester is converted into a pimeloyl-[acp] and a methanol. The pimeloyl-acp reacts with L-alanine through an 8-amino-7-oxononanoate synthase resulting in 8-amino-7-oxononanoate which in turn reacts with S-adenosylmethionine through a 7,8-diaminonanoate transaminase resulting in an S-adenosyl-4-methylthio-2-oxobutanoate and 7,8-diaminononanoate. The latter compound is then dephosphorylated through a dethiobiotin synthetase resulting in a dethiobiotin. This compound interacts with a sulfurated[sulfur carrier), a hydrogen ion, and an S-adenosylmethionine through a biotin synthase to produce biotin and releasing L-methionine and a 5-deoxyadenosine. Finally, biotin is then metabolized by a bifunctional protein resulting in pyrophosphate and biotinyl-5-AMP which in turn reacts with the same protein (bifunctional protein birA resulting in a biotin carboxyl carrying protein. This product then enters fatty acid biosynthesis.

References
PMID 3899863, PMID 3536662, PMID 8265357, PMID 3058702, PMID 9278503, PMID 16738553, PMID 3076376, PMID 9205837, PMID 14996818, PMID 1556094, PMID 8905232, PMID 3277952, PMID 7592873, PMID 1364817